Reaction: NADH + H+ + O2 + Phenanthracene <-> NAD+ + H2O + Phenanthrene-1,2-oxide (SABIO-RK)